MNXR157296: FAD 20

Reaction: Heptadecanoyl-CoA + NADH + acetyl-CoA + FADH2 = Nonadecan-1-ol-CoA + FAD + CoA + NAD(+)
Not balanced or not checked.
Compounds:
- Heptadecanoyl-CoA (MNXM1093152; biggM:hepdcoa)
- NADH (MNXM10; chebi:57945), C21H27N7O14P2, charge -2, SMILES NC(=O)C1=CN([C@@H]2O[C@H](COP(=O)([O-])OP(=O)([O-])OC[C@H]3O[C@@H](N4C=NC5=C4N=CN=C5N)[C@H](O)[C@@H]3O)[C@@H](O)[C@H]2O)C=CC1
- acetyl-CoA (MNXM1104266; chebi:57288), C23H34N7O17P3S, charge -4, SMILES CC(=O)SCCNC(=O)CCNC(=O)[C@H](O)C(C)(C)COP(=O)([O-])OP(=O)([O-])OC[C@H]1O[C@@H](N2C=NC3=C2N=CN=C3N)[C@H](O)[C@@H]1OP(=O)([O-])[O-]
- FADH2 (MNXM1105762; chebi:58307), C27H33N9O15P2, charge -2, SMILES CC1=CC2=C(C=C1C)N(C[C@H](O)[C@H](O)[C@H](O)COP(=O)([O-])OP(=O)([O-])OC[C@H]1O[C@@H](N3C=NC4=C3N=CN=C4N)[C@H](O)[C@@H]1O)C1=C(N2)C(=O)NC(=O)N1
- Nonadecan-1-ol-CoA (MNXM1093435; biggM:nodcoa)
- FAD (MNXM1364149; chebi:57692), C27H33N9O15P2, charge 0, SMILES CC1=CC2=C(C=C1C)N(C[C@H](O)[C@H](O)[C@H](O)COP(=O)(O)OP(=O)(O)OC[C@H]1O[C@@H](N3C=NC4=C3N=CN=C4N)[C@H](O)[C@@H]1O)C1=NC(=O)NC(=O)C1=N2
- CoA (MNXM727276; chebi:57287), C21H32N7O16P3S, charge -4, SMILES CC(C)(COP(=O)([O-])OP(=O)([O-])OC[C@H]1O[C@@H](N2C=NC3=C2N=CN=C3N)[C@H](O)[C@@H]1OP(=O)([O-])[O-])[C@@H](O)C(=O)NCCC(=O)NCCS
- NAD(+) (MNXM8; chebi:57540), C21H26N7O14P2, charge -1, SMILES NC(=O)C1=CC=C[N+]([C@@H]2O[C@H](COP(=O)([O-])OP(=O)([O-])OC[C@H]3O[C@@H](N4C=NC5=C4N=CN=C5N)[C@H](O)[C@@H]3O)[C@@H](O)[C@H]2O)=C1

The same reaction in each source database:
- BiGG FAD_20 (FAD 20): Acetyl-CoA + Flavin adenine dinucleotide reduced + Nicotinamide adenine dinucleotide - reduced + Heptadecanoyl-CoA = Coenzyme A + Flavin adenine dinucleotide oxidized + Nicotinamide adenine dinucleotide + Nonadecan-1-ol-CoA
